TOR
Arabidopsis thaliana, iPTMnet

Note: the organism is that of the substrates

Substrates (phosphorylation sites) (2):
- PK1 (protein-serine kinase 1): T449 (UniProt); PMID 22134914
- S6K2 (serine/threonine protein kinase 2): T455 (UniProt); PMID 22134914
